Peptidyl-diphthamide biosynthesis in Pyrococcus furiosus (strain ATCC 43587 / DSM 3638 / JCM 8422 / Vc1)

Class: Protein modification

Member: Diphthine synthase, gene dphB (PF0595), UniProt Q8U377, EC 2.1.1.98
  2-[(3S)-amino-3-carboxypropyl]-L-histidyl-[translation elongation factor 2] + 3 S-adenosyl-L-methionine = diphthine-[translation elongation factor 2] + 3 S-adenosyl-L-homocysteine + 3 H(+) [RHEA:36415]
  Function: S-adenosyl-L-methionine-dependent methyltransferase that catalyzes the trimethylation of the amino group of the modified target histidine residue in translation elongation factor 2 (EF-2), to form an intermediate called diphthine. The three successive methylation reactions represent the second step of diphthamide biosynthesis.
  Evidence for the pathway: by sequence model
